Tomm70a (MGI:MGI:106295)
GO-CAM causal activity model. Organism: Mus musculus.

Other statements:
- Tomm70a (located in mitochondrion (part of brain)) [high throughput direct assay: PMID 14651853]
- Tomm70a (located in mitochondrion (part of heart)) [high throughput direct assay: PMID 14651853]
- Tomm70a (located in mitochondrion (part of liver)) [high throughput direct assay: PMID 14651853]
- Tomm70a (located in mitochondrion (part of metanephros)) [high throughput direct assay: PMID 14651853]
- Tomm70a (located in mitochondrion) [sequence orthology: PMID 20531390]